Glycerophospholipid biosynthetic pathway (part 1 of 2)
Organism: Bos taurus. WikiPathways WP3198.
This pathway was inferred from Homo sapiens pathway WP2533 with a 67.0% conversion rate.
Classified as: glycerolipid metabolic pathway

Glycerophospholipids or phosphoglycerides, in which the hydrophobic regions are composed of two fatty acids joined to glycerol; and sphingolipids, in which a single fatty acid is joined to a fatty amine, sphingosine, are glycerol-based phospholipids and the main component of biological membranes. The hydrophilic moieties in these amphipathic compounds may be as a simple as a single -OH at one end of the sterol ring system, or they may be more complex. Glycerophospholipds, as well as sphingolipids, contained polar or charged alcohols at their polar ends; some also contain phosphate groups.

In glycerophospholipids, two fatty acids are ester-linked to glycerol at C-1 and C-2, and a highly polar or charged (and therefore hydrophilic) head group is attached to C-3 through a phosphodiester bond. All glycerophospholipds are derivatives of phosphatidic acid and are named for their polar head groups (e.g., phosphatidylethanolamine and phosphatidylcholine). All have a negative charge on the phosphate group at pH 7.0. The head-goup alcohol may also contribute one or more charges at pH near 7.0. The fatty acids in glycerophospholipds can be any of a wide variety. They are different in different species, in different tissues of the same species, and in different types of glycerophospholipids in the same cell or tissue. In general, glycerophospholipids contain a saturated fatty acid at C-1 and an unsaturated fatty acid at C-2, and, in general terms, the fatty acyl groups are generally 16 or 18 carbons long.

Eukaryotic membranes contain significant amounts of two other types of glycerophospholipids: Plasmalogens and Alkylacylglycerophospholipids. Plasmalogens contain a hydrocarbon chain linked to glycerol C-1 via vinyl ether linkage whereas alkylacylglycerophospholipids the alkyl substituent at glycerol C-1 is attached via an ether linkage. About 20% of mammalian glycerophospholipids are plasmalogens, this percentage varies both from species to species and from tissue to tissue within a given organism. While plasmalogens comprise only about 0.8% of the phospholipids in human liver, they account for around 23% of those in human nervous tissue. The alkylacylglycerophospholipids are less abundant than the plasmalogens, e.g., about 59% of ethanolamine glycerophospholipids of human heart are plasmalogens, whereas only 3.6% are alkylacylglycerophospholipids. However, in bovine erythrocytes, 75% of the ethanolamine glycerophospholipids are of alkylacyl type.

How the pathway is wired (the order is not curated; it follows the arrows of the diagram):
1. Shark liver oil -> 1-Alkyl-sn-glycerol (dashed line)
2. 1-Alkyl-sn-glycerol => 1-Alkyl-sn-glycerol 3-phosphate (catalysed by Alkylglycerol kinase EC 2.7.1.93)
3. 1-Alkyl-sn-glycerol 3-phosphate => 1-alkyl-2-acyl-sn-glycerol 3-phosphate (Plasmanic acid) (catalysed by Acyl-CoA:1-alkyl-sn-glycero-3-phosphate 2-O-acyltransferase EC 2.3.1.-)
4. 1-Alkyl-sn-glycerol 3-phosphate => 1-Alkyl-2-acetyl-sn-glycerol 3-phosphate (catalysed by Alkylglycerophosphate 2-O-acetyltransferase EC 2.3.1.105)
5. 1-alkyl-2-acyl-sn-glycerol 3-phosphate (Plasmanic acid) => 1-alkyl-2-acyl-sn-glycerol + Pi (catalysed by LPIN2)
6. 1-alkyl-2-acyl-sn-glycerol => 1-alkyl-2-acyl-sn-glycero-3-phosphoethanolamine (Plasmanylethanolamine) (catalysed by LPIN2)
7. 1-alkyl-2-acyl-sn-glycerol => 1-alkyl-2-acyl-sn-glycero-3-phosphocholine (Plasmanylcholine) (catalysed by CEPT1)
8. 1-alkyl-2-acyl-sn-glycero-3-phosphoethanolamine (Plasmanylethanolamine) => 1-alkenyl-2-acylglycerophosphoethanolamine (Plasmenylethanolamine) (catalysed by Cytochrome b, 1-alkyl-2-acyl-sn-glycerophoethanolamine desaturase (Plasmanylethanolamine desaturase) EC 1.14.99.19)
9. 1-alkenyl-2-acylglycerophosphoethanolamine (Plasmenylethanolamine) => 1-alkyl-2-acyl-sn-glycerol (catalysed by CEPT1)
10. 1-alkenyl-2-acylglycerophosphoethanolamine (Plasmenylethanolamine) => 1-alkyl-2-acyl-sn-glycerol + Ethanolamine phosphate + H2O (catalysed by Phospholipase C EC 3.1.4.3)
11. 1-alkenyl-2-acylglycerophosphoethanolamine (Plasmenylethanolamine) => 1-Alkenyl-2-acylglycerophosphocholine (Plasmenylcholine) (catalysed by N-Methyltransferase EC 2.1.1.-)
12. 1-alkenyl-2-acylglycerophosphoethanolamine (Plasmenylethanolamine) => 1-Alkenyl-2-acylglycerophosphocholine (Plasmenylcholine) (catalysed by Nitrogen group transferasa EC 2.6.-.-)
13. 1-alkyl-2-acyl-sn-glycero-3-phosphocholine (Plasmanylcholine) => 1-alkyl-sn-glycero-3-phosphocholine (Lyso PAF) + Acyl group (catalysed by PLA2G2A (LOC507201))
14. 1-alkyl-sn-glycero-3-phosphocholine (Lyso PAF) => 1-alkyl-2-acetyl-sn-glycero-3-phosphocholine (Platelet Activating Factor, PAF) (catalysed by PLA2G2A (LOC507201))
15. 1-Alkyl-2-acetyl-sn-glycerol 3-phosphate + H2O => 1-Alkyl-2-acetyl-sn-glycerol + Pi (catalysed by Alkylacetylglycerophosphatase EC 3.1.3.59)
16. 1-Alkyl-2-acetyl-sn-glycerol => 1-alkyl-2-acetyl-sn-glycero-3-phosphocholine (Platelet Activating Factor, PAF) (catalysed by Diacylglycerol cholinephosphotransferase (Cholinephosphotransferase 1) EC 2.7.8.2)
17. ATP => ADP
18. [Glycolysis] -> Dihydroxyacetone phosphate (dashed line)
19. [Glycolysis] -> Glycerol (dashed line)
20. [Glycolysis] -> D-Glucose-6-P (dashed line)
21. Dihydroxyacetone phosphate + Fatty acyl-CoA -> 1-Acyl dihydroxyacetone phosphate (Acyl-DHAP) + Coenzyme A (CoA-SH) (catalysed by GNPAT)
22. Dihydroxyacetone phosphate + NADH + H+ => sn-glycerol-3-phosphate (glycerol-3-P) + NAD+ (Coenzyme I) (catalysed by GPD1)
23. 1-Acyl dihydroxyacetone phosphate (Acyl-DHAP) -> 1-Alkyldihydroxyacetone phosphate (Octanoyl DHAP) (catalysed by AGPS)
24. 1-Alkyldihydroxyacetone phosphate (Octanoyl DHAP) => 1-Alkyl-sn-glycerol 3-phosphate (catalysed by Acylglycerone-phosphate reductase (1-alkyl-sn-glycerol-3-phosphate dehydrogenase) EC 1.1.1.101)
25. sn-glycerol-3-phosphate (glycerol-3-P) + Acyl coenzyme A (Acyl-CoA) => 2-acyl-sn-glycero-3-phosphate (Lysophosphatidic acid; LPA) + Coenzyme A (CoA-SH) (catalysed by Glycerol-3-phosphate 2-O-acyltransferase EC 2.3.1.198)
26. 2-acyl-sn-glycero-3-phosphate (Lysophosphatidic acid; LPA) + Acyl-CoA => 1,2-diacyl-sn-glycero-3-phosphate (Phosphatidic acid; PA) + CoA-SH (catalysed by 2-acylglycerol-3-phosphate O-acyltransferase EC 2.3.1.52)
27. 1,2-diacyl-sn-glycero-3-phosphate (Phosphatidic acid; PA) + Cytidine triphosphate (CTP) => 1,2-diacyl-sn-glycero-3-cytidine-5'-diphosphate (CDP-DAG, CMP-PA) + PPi (catalysed by CDS2)
28. 1,2-diacyl-sn-glycero-3-phosphate (Phosphatidic acid; PA) => 1,2-diacyl-sn-glycerol (1,2-diacylglycerol; 1,2-DAG) + Pi (catalysed by LPIN1)
29. 1,2-diacyl-sn-glycero-3-cytidine-5'-diphosphate (CDP-DAG, CMP-PA) + Inositol => 1,2-diacyl-sn-glycero-3-phospho-(1'-myo-inositol) (PI) + Cytidine monophosphate (CMP) (catalysed by CDIPT)
30. 1,2-diacyl-sn-glycero-3-cytidine-5'-diphosphate (CDP-DAG, CMP-PA) + Glycerol-3-P => 1,2-diacyl-sn-glycero-3-phospho-(1'-sn-glycero-phosphate) (PGP) + CMP (catalysed by PGS1)
31. 1,2-diacyl-sn-glycero-3-phospho-(1'-myo-inositol) (PI) + ATP => Phosphatidylinositol-4-phosphate (PIP) + ADP (catalysed by PI4K2A)
32. Phosphatidylinositol-4-phosphate (PIP) + ATP => Phosphatidylinositol-4,5-bisphosphate [PIP2(4',5')] + ADP (catalysed by PIP5K1A)
33. Phosphatidylinositol-4,5-bisphosphate [PIP2(4',5')] + ATP => Phosphatidylinositol2,4,5-triphosphate [PIP3(3',4',5')] + ADP (catalysed by Phosphatidylinositol-4,5-bisphosphate 3-kinase EC 2.7.1.153)
34. 1,2-diacyl-sn-glycero-3-phospho-(1'-sn-glycero-phosphate) (PGP) => 1,2-diacyl-sn-glycero-3-phospho-(1'-sn-glycerol) (PG) + Pi (with H2O; catalysed by PTPMT1)
35. 1,2-diacyl-sn-glycero-3-phospho-(1'-sn-glycerol) (PG) + CDP-DAG => Cardiolipin (DPG, CL) + CMP (catalysed by CRLS1)
36. 1,2-diacyl-sn-glycerol (1,2-diacylglycerol; 1,2-DAG) => triacyl-sn-glycerol (Triacylglycerol; TAG) (catalysed by Diacylglycerol O-acyltransferase EC 2.3.1.20 (LOC618076))
37. 1,2-diacyl-sn-glycerol (1,2-diacylglycerol; 1,2-DAG) => CMP
38. Glycerol + ATP => sn-glycerol-3-phosphate (glycerol-3-P) + ADP (catalysed by GK)
39. D-Glucose-6-P => 1D-myo-Inositol-1-P
40. 1D-myo-Inositol-1-P => Inositol
41. Cytidine diphosphate ethanolamine (CDP-ethanolamine) => CMP
42. O2 + NADH + H+ => 2H2O
43. Acyl-CoA => CoA-SH
44. NADPH + H+ => NADP (Coenzyme II)
45. CDP-choline => CMP
46. Acetyl-CoA => CoA-SH
47. [Fatty acid Metabolism] -> Acyl coenzyme A (Acyl-CoA) (dashed line)
48. CMP => CDP-ethanolamine
49. Choline => Ethanolamine
50. S-Adenosylmethionine (AdoMet) => S-Adenosylhomocysteine (AdoHcy)
51. [Pyrimidine Metabolism] -> Cytidine triphosphate (CTP) (dashed line)
52. Acyl coenzyme A (Acyl-CoA) => Coenzyme A (CoA-SH)
53. CTP => PPi
54. [Glycolysis] -> Glycerol-3-P (dashed line)
55. Adenosine triphosphate (ATP) => Adenosine diphosphate (ADP)
56. [Glycolysis] -> Serine (dashed line)
57. Serine => Ethanolamine
58. 3 (S-adenosyl-methionine) => 3 (S-adenosylhomocysteine)
59. Phosphorylethanolamine => Cytidine diphosphate ethanolamine (CDP-ethanolamine) (catalysed by PCYT2)
60. Cytidine diphosphate ethanolamine (CDP-ethanolamine) => 1,2-diacyl-sn-glycero-3-phosphoethanolamine (PE) (catalysed by CEPT1)
61. 1,2-diacyl-sn-glycero-3-phosphoethanolamine (PE) -> Ethanolamine (dashed line)
62. 1,2-diacyl-sn-glycero-3-phosphoethanolamine (PE) => 1,2-diacyl-sn-glycero-3-phosphocholine (PC, Lecithin) (catalysed by PEMT)
63. 1,2-diacyl-sn-glycero-3-phosphoethanolamine (PE) => 1,2-diacyl-sn-glycero-3-phosphoserine (PS) (catalysed by PTDSS1)
64. Ethanolamine => Phosphorylethanolamine (catalysed by CHKB)
65. 1,2-diacyl-sn-glycero-3-phosphocholine (PC, Lecithin) -> Choline (dashed line)
66. Choline => Phosphocholine (Choline-P) (catalysed by CHKB)
67. Phosphocholine (Choline-P) => CDP-choline (catalysed by CHKB)
68. CDP-choline => 1,2-diacyl-sn-glycero-3-phosphocholine (PC, Lecithin) (catalysed by CHPT1)

Members (21): LPIN2, CEPT1, LOC507201, GPD1, GK, LPIN1, CDS2, CHKB, CHPT1, PEMT, AGPS, GNPAT, PGS1, PTPMT1, CRLS1, CDIPT, PI4K2A, PIP5K1A, LOC618076, PCYT2, PTDSS1

Compounds: 1-Alkenyl-2-acylglycerophosphocholine (Plasmenylcholine), 1-alkyl-2-acyl-sn-glycero-3-phosphoethanolamine (Plasmanylethanolamine), 1-Alkyl-sn-glycerol 3-phosphate, 1-alkyl-2-acyl-sn-glycero-3-phosphocholine (Plasmanylcholine), 1-alkyl-2-acyl-sn-glycerol 3-phosphate (Plasmanic acid), 1-alkenyl-2-acylglycerophosphoethanolamine (Plasmenylethanolamine), 1-alkyl-2-acyl-sn-glycerol, NADPH + H+, NADP (Coenzyme II), Acyl-CoA, CoA-SH, Pi, Cytidine diphosphate ethanolamine (CDP-ethanolamine), CMP, O2 + NADH + H+, 2H2O, Cytochrome b, CDP-choline, Choline, Ethanolamine, 1-Alkyl-2-acetyl-sn-glycerol 3-phosphate, H2O, Acetyl-CoA, 1-Alkyl-2-acetyl-sn-glycerol, 1-alkyl-2-acetyl-sn-glycero-3-phosphocholine (Platelet Activating Factor, PAF), S-Adenosylmethionine (AdoMet), S-Adenosylhomocysteine (AdoHcy), Ethanolamine phosphate, CDP-ethanolamine, 1-alkyl-sn-glycero-3-phosphocholine (Lyso PAF), Acyl group, 1-Alkyl-sn-glycerol, ATP, ADP, triacyl-sn-glycerol (Triacylglycerol; TAG), Adenosine triphosphate (ATP), sn-glycerol-3-phosphate (glycerol-3-P), 1,2-diacyl-sn-glycero-3-phosphate (Phosphatidic acid; PA), PPi, NAD+ (Coenzyme I), Fatty acyl-CoA, Dihydroxyacetone phosphate, 1,2-diacyl-sn-glycerol (1,2-diacylglycerol; 1,2-DAG), Glycerol, NADH + H+, Phosphocholine (Choline-P), 1,2-diacyl-sn-glycero-3-phosphocholine (PC, Lecithin), 2-acyl-sn-glycero-3-phosphate (Lysophosphatidic acid; LPA), Adenosine diphosphate (ADP), CTP, Acyl coenzyme A (Acyl-CoA), Coenzyme A (CoA-SH), Cytidine triphosphate (CTP), 3 (S-adenosylhomocysteine), 1-Alkyldihydroxyacetone phosphate (Octanoyl DHAP), 1-Acyl dihydroxyacetone phosphate (Acyl-DHAP), 1,2-diacyl-sn-glycero-3-phospho-(1'-sn-glycerol) (PG), Cardiolipin (DPG, CL), Inositol, Phosphatidylinositol2,4,5-triphosphate [PIP3(3',4',5')], 1,2-diacyl-sn-glycero-3-phospho-(1'-myo-inositol) (PI), Cytidine monophosphate (CMP), 1,2-diacyl-sn-glycero-3-cytidine-5'-diphosphate (CDP-DAG, CMP-PA), 1D-myo-Inositol-1-P, Phosphatidylinositol-4,5-bisphosphate [PIP2(4',5')], D-Glucose-6-P, Phosphatidylinositol-4-phosphate (PIP), Glycerol-3-P, CDP-DAG, 1,2-diacyl-sn-glycero-3-phosphoserine (PS), Phosphorylethanolamine, 1,2-diacyl-sn-glycero-3-phosphoethanolamine (PE), 3 (S-adenosyl-methionine), Serine

Linked pathways: Pyrimidine Metabolism; Fatty acid Metabolism; Glycolysis
Diagram labels: Biosynthesis pathways; Degradation pathways; Pathway origin
Literature for components:
- 1-Alkenyl-2-acylglycerophosphocholine (Plasmenylcholine): PMID 16859663, 15172163, 14626658, 12919045, 11275267, 8037660, 8382961, 1897971, 2364071, 3753461
- 1-alkyl-2-acyl-sn-glycero-3-phosphoethanolamine (Plasmanylethanolamine): PMID 23394527, 476064, 6712967
- 1-Alkyl-sn-glycerol 3-phosphate: PMID 4369816
- 1-alkyl-2-acyl-sn-glycero-3-phosphocholine (Plasmanylcholine): PMID 1546171, 1932343, 2936199
- 1-alkenyl-2-acylglycerophosphoethanolamine (Plasmenylethanolamine): PMID 11275267, 9458812, 9144082, 8382961, 1989575, 2498871, 479108, 9590628, 7951064, 8499439
- Acylglycerone-phosphate reductase (1-alkyl-sn-glycerol-3-phosphate dehydrogenase) EC 1.1.1.101: PMID 8993541, 1495422
- LPIN2: PMID 17132865, 14759225, 12216837, 9370323, 8063717, 1128165, 5581578
- 1-alkyl-2-acyl-sn-glycerophoethanolamine desaturase (Plasmanylethanolamine desaturase) EC 1.14.99.19: PMID 9144082, 639820
- 1-alkyl-2-acyl-sn-glycerol: PMID 993673
- 1-Alkyl-2-acetyl-sn-glycerol 3-phosphate: PMID 2160964
- Alkylglycerophosphate 2-O-acetyltransferase EC 2.3.1.105: PMID 10905630, 8883840, 8786821, 3037250
- Alkylacetylglycerophosphatase EC 3.1.3.59: PMID 1323036
- 1-Alkyl-2-acetyl-sn-glycerol: PMID 2160964, 2543404, 2833508, 3707974
- Diacylglycerol cholinephosphotransferase (Cholinephosphotransferase 1) EC 2.7.8.2: PMID 9370322, 9370321, 3071807
- 1-alkyl-2-acetyl-sn-glycero-3-phosphocholine (Platelet Activating Factor, PAF): PMID 20167241, 16246718, 12038971, 10729607, 9526094, 9131163, 7743460, 8391253, 1628249, 1819750, 1718687, 1717219
- CEPT1: PMID 17132865, 12216837, 10191259, 8389973, 1333282, 192727, 1128165
- 1-alkyl-sn-glycero-3-phosphocholine (Lyso PAF): PMID 9131118, 7743460
- PLA2G2A (LOC507201): PMID 7031820, 3300655, 2505652, 2096696, 2083674, 8488570, 7537411, 8777586, 8866672, 23022039
- PLA2G2A (LOC507201): PMID 8391435, 18955040, 17182612, 8765148, 8440692, 2832400
- 1-Alkyl-sn-glycerol: PMID 993673
- Alkylglycerol kinase EC 2.7.1.93: PMID 1323034
- CDP-choline: PMID 23010477, 21703569, 19401146, 18204095, 17171187, 8709678
- triacyl-sn-glycerol (Triacylglycerol; TAG): PMID 677084, 10601694, 10759022, 10882337, 11286640, 12743757
- sn-glycerol-3-phosphate (glycerol-3-P): PMID 8699417, 7492326, 4005284, 6705975, 7215553
- 1,2-diacyl-sn-glycero-3-phosphate (Phosphatidic acid; PA): PMID 22609101, 22136116, 19540930, 19362164
- GPD1: PMID 23143232, 3440872, 23220394, 2118266, 6354980
- Dihydroxyacetone phosphate: PMID 17318530, 8993541
- 1,2-diacyl-sn-glycerol (1,2-diacylglycerol; 1,2-DAG): PMID 17157506, 16339116, 10396601, 9547571
- Phosphocholine (Choline-P): PMID 21303393, 18204095
- 1,2-diacyl-sn-glycero-3-phosphocholine (PC, Lecithin): PMID 23350810, 23295697, 21979151, 21818839, 20503434, 18295604, 18204095
- 2-acyl-sn-glycero-3-phosphate (Lysophosphatidic acid; LPA): PMID 23611148, 22960381, 22892679, 22809994, 21077828, 18621144, 15361348, 15273989, 11324699, 7768880
- 2-acylglycerol-3-phosphate O-acyltransferase EC 2.3.1.52: PMID 16495223
- Glycerol-3-phosphate 2-O-acyltransferase EC 2.3.1.198: PMID 22285183, 22215515, 19657568, 19318427, 15878874, 12573444, 9370312, 9299423
- LPIN1: PMID 22910056, 19250975, 18791037, 17079146, 9370315, 8869881
- CDS2: PMID 1323038, 6113006, 6257301, 205412
- CHKB: PMID 23010477, 20651826, 16719778, 16015482, 9370318, 9370317
- CHKB: PMID 23010477, 15536089, 10208837, 9370319
- CHPT1: PMID 18854196, 12216837, 10893425, 9370321, 8274015, 8382767, 1311951, 1323041, 2153142
- PEMT: PMID 22877991, 17881348, 17063928, 9765874, 9370326, 9386267
- AGPS: PMID 21214572, 11330037, 10692424, 10553003, 10215861, 9553082, 9370314, 1495418, 3707712
- 1-Alkyldihydroxyacetone phosphate (Octanoyl DHAP): PMID 4092051, 6388643, 236033, 5580660
- 1-Acyl dihydroxyacetone phosphate (Acyl-DHAP): PMID 16717392, 5277094
- GNPAT: PMID 15893598, 10395968, 10215861, 9370313, 8468530, 1495441, 3818635
- 1,2-diacyl-sn-glycero-3-phospho-(1'-sn-glycerol) (PG): PMID 6145585, 5334818, 10396999, 15134747
- Cardiolipin (DPG, CL): PMID 23775697, 22468920, 22014644, 21704024, 21554199, 20176101, 20153716, 19539604, 19450542, 19422785, 19413994, 19328771, 18425414, 17294083, 16899548, 15821158
- Phosphatidylinositol2,4,5-triphosphate [PIP3(3',4',5')]: PMID 23765576, 22103853, 17917066, 11740936, 10761925
- 1,2-diacyl-sn-glycero-3-phospho-(1'-myo-inositol) (PI): PMID 2988417, 2163656, 2143679, 1362247
- 1,2-diacyl-sn-glycero-3-cytidine-5'-diphosphate (CDP-DAG, CMP-PA): PMID 9370329, 330281
- Phosphatidylinositol-4,5-bisphosphate [PIP2(4',5')]: PMID 22981911, 22374091, 20559679, 20178759, 19324408, 17928411, 17412762, 15922587, 11740936, 10358924
- Phosphatidylinositol-4-phosphate (PIP): PMID 23712958, 22981911, 22750097, 18525025, 6297743
- PGS1: PMID 17558022, 12824553, 11171073, 9468529, 6264966
- PTPMT1: PMID 16838328, 6251897
- CRLS1: PMID 9370335, 9370334
- CDIPT: PMID 9370331, 9370330, 8382477, 6088233, 6288375
- PI4K2A: PMID 23054682, 22750097, 21282087, 18341203, 12749687, 10427554, 9838049, 9654085
- PIP5K1A: PMID 20178759, 19889969, 15481814, 9561269
- 1,2-diacyl-sn-glycero-3-phosphoserine (PS): PMID 23775696, 23240538, 22960354, 22319379, 20192774, 18204094, 17940275, 15979148
- Phosphorylethanolamine: PMID 8200054
- 1,2-diacyl-sn-glycero-3-phosphoethanolamine (PE): PMID 2663077, 1329260, 1550861, 7574485, 14604010, 18204094, 20503434
- Cytidine diphosphate ethanolamine (CDP-ethanolamine): PMID 19666474, 17673461, 11044454, 7961445, 2499328
- Diacylglycerol O-acyltransferase EC 2.3.1.20 (LOC618076): PMID 880944, 6263342, 6268930, 7378426, 7107629, 1495442, 17095752, 18508126
- PCYT2: PMID 17646670, 17012796, 9083101, 1323040
- CEPT1: PMID 12216837, 10191259, 9370323, 8405660, 1333282, 2545264, 2833930, 192727
- PTDSS1: PMID 22960354, 18204094
References:
- Brindley DN et al. (2009) Phosphatidate degradation: phosphatidate phosphatases (lipins) and lipid phosphate phosphatases. Biochim Biophys Acta. PMID 19250975
- Favrelière S et al. (1998) Chronic dietary n-3 polyunsaturated fatty acids deficiency affects the fatty acid composition of plasmenylethanolamine and phosphatidylethanolamine differently in rat frontal cortex, striatum, and cerebellum. Lipids. PMID 9590628
- Francescangeli E et al. (1989) The de novo biosynthesis of platelet-activating factor in rat brain. Biochem Biophys Res Commun. PMID 2543404
- Brown AJ et al. (1985) Alkyldihydroxyacetonephosphate synthase mechanism: 18O studies of fatty acid release from acyldihydroxyacetone phosphate. Biochemistry. PMID 4092051
- Nakagawa T et al. (2012) Membrane topology of murine glycerol-3-phosphate acyltransferase 2. Biochem Biophys Res Commun. PMID 22285183
- Secades JJ et al. (1995) CDP-choline: pharmacological and clinical review. Methods Find Exp Clin Pharmacol. PMID 8709678
- Houtkooper RH et al. (2008) Cardiolipin, the heart of mitochondrial metabolism. Cell Mol Life Sci. PMID 18425414
- Diagne A et al. (1984) Studies on ether phospholipids. II. Comparative composition of various tissues from human, rat and guinea pig. Biochim Biophys Acta. PMID 6712967
- Schlame M et al. (1997) Cardiolipin synthase from mammalian mitochondria. Biochim Biophys Acta. PMID 9370335
- Han XL et al. (1990) Plasmenylcholine and phosphatidylcholine membrane bilayers possess distinct conformational motifs. Biochemistry. PMID 2364071
- Gonzalvez F et al. (2007) Cardiolipin: setting the beat of apoptosis. Apoptosis. PMID 17294083
- Berdichevets IN et al. (2010) Lysophosphatidic acid is a lipid mediator with wide range of biological activities. Biosynthetic pathways and mechanism of action. Biochemistry (Mosc). PMID 21077828
- Hartz CS et al. (2006) Phosphatidylethanolamine N-methyltransferase and regulation of homocysteine. Nutr Rev. PMID 17063928
- Grimm MO et al. (2011) Plasmalogen synthesis is regulated via alkyl-dihydroxyacetonephosphate-synthase by amyloid precursor protein processing and is affected in Alzheimer's disease. J Neurochem. PMID 21214572
- Ofman R et al. (1999) Identification and characterization of the mouse cDNA encoding acyl-CoA:dihydroxyacetone phosphate acyltransferase. Biochim Biophys Acta. PMID 10395968
- Idahl LA et al. (1995) Glycerol 3-phosphate-induced ATP production in intact mitochondria from pancreatic B-cells. Biochem J. PMID 7492326
- McMaster CR et al. (1997) CDP-choline:1,2-diacylglycerol cholinephosphotransferase. Biochim Biophys Acta. PMID 9370321
- Yamashita S et al. (1981) Glycerolipid acyltransferases from rat liver: 1-acylglycerophosphate acyltransferase, 1-acylglycerophosphorylcholine acyltransferase, and diacylglycerol acyltransferase. Methods Enzymol. PMID 6268930
- Gibbons GF et al. (2000) Mobilisation of triacylglycerol stores. Biochim Biophys Acta. PMID 10601694
- Arenth PM et al. (2011) CDP-choline as a biological supplement during neurorecovery: a focused review. PM R. PMID 21703569
- Baker RR et al. (1996) Alkylglycerophosphate acetyltransferase and lyso platelet activating factor acetyltransferase, two key enzymes in the synthesis of platelet activating factor, are found in neuronal nuclei isolated from cerebral cortex. Biochim Biophys Acta. PMID 8765148
- Turkish A et al. (2007) Regulation of triglyceride metabolism. I. Eukaryotic neutral lipid synthesis: "Many ways to skin ACAT or a DGAT". Am J Physiol Gastrointest Liver Physiol. PMID 17095752
- Debeer LJ et al. (1981) Glycerol-3-phosphate content and triacylglycerol synthesis in isolated hepatocytes from fed and starved rats. FEBS Lett. PMID 7215553
- Giudici ML et al. (2004) Phosphatidylinositol phosphate kinases. J Endocrinol Invest. PMID 15481814
- Lapetina EG et al. (1989) The relationship between phospholipases A2 and C in signal transduction. Ann N Y Acad Sci. PMID 2505652
- Haagsman HP et al. (1982) Regulation of triacylglycerol synthesis in the liver. Modulation of diacylglycerol acyltransferase activity in vitro. J Biol Chem. PMID 7107629
- Tufano MA et al. (1993) Outer-membrane porins from gram-negative bacteria stimulate platelet-activating-factor biosynthesis by cultured human endothelial cells. Eur J Biochem. PMID 8391435
- Rauchová H et al. (1984) Inhibition of the glycerol 3-phosphate oxidation by free fatty acids. Int J Biochem. PMID 6705975
- Piantadosi C et al. (1971) Synthesis and characterization of 1-O-alkyldihydroxyacetone phosphates and derivatives. Biochemistry. PMID 5580660
- Ide H et al. (1988) Ethanolaminephosphotransferase in rat lung: selectivity for endogenous and exogenous diacylglycerol. Biochim Biophys Acta. PMID 2833930
- Mackenzie CG et al. (1976) Metabolism of glycerol monoethers in cultured liver cells and implications for monoglyceride pathways. J Lipid Res. PMID 993673
- Carman GM et al. (1992) CDPdiacylglycerol synthase from yeast. Methods Enzymol. PMID 1323038
- Kent C (1995) Eukaryotic phospholipid biosynthesis. Annu Rev Biochem. PMID 7574485
- Macfarlane MG (1964) Phosphatidylglycerols and lipoamino acids. Adv Lipid Res. PMID 5334818
- Zimmerman GA et al. (1996) Platelet-activating factor (PAF): signalling and adhesion in cell-cell interactions. Adv Exp Med Biol. PMID 9131163
- de Vet EC et al. (2000) Alkyl-dihydroxyacetonephosphate synthase. Cell Biochem Biophys. PMID 11330037
- Carman GM (1997) Phosphatidate phosphatases and diacylglycerol pyrophosphate phosphatases in Saccharomyces cerevisiae and Escherichia coli. Biochim Biophys Acta. PMID 9370315
- van Heusden GP et al. (1978) The influence of exogenous and of membrane-bound phosphatidate concentration on the activity of CTP: phosphatidate cytidylyltransferase and phosphatidate phosphohydrolase. Eur J Biochem. PMID 205412
- Kulikov VI et al. (1998) The bioregulatory role of platelet-activating factor in intracellular processes and cell-cell interactions. Biochemistry (Mosc). PMID 9526094
- Balla T (1998) Phosphatidylinositol 4-kinases. Biochim Biophys Acta. PMID 9838049
- Snyder F (1994) Metabolic processing of PAF. Clin Rev Allergy. PMID 7743460
- Siegel A et al. (1996) Activities of enzymes in platelet activating factor biosynthetic pathways in the gerbil model of cerebral ischemia. Biochem Cell Biol. PMID 8883840
- Hoch FL (1992) Cardiolipins and biomembrane function. Biochim Biophys Acta. PMID 1550861
- Roberti R et al. (1992) Reversibility of the reactions catalyzed by cholinephosphotransferase and ethanolaminephosphotransferase solubilized from rat-brain microsomes. Biochim Biophys Acta. PMID 1333282
- Arienti G et al. (1981) Glycerophospholipid metabolism in neuronal and glial cell-enriched fractions. Neurochem Res. PMID 7301041
- Yost CC et al. (2010) The platelet activating factor (PAF) signaling cascade in systemic inflammatory responses. Biochimie. PMID 20167241
- Gupta CM et al. (1977) Glycerophospholipid synthesis: improved general method and new analogs containing photoactivable groups. Proc Natl Acad Sci U S A. PMID 270675
- Lykidis A et al. (2001) Overexpression of a mammalian ethanolamine-specific kinase accelerates the CDP-ethanolamine pathway. J Biol Chem. PMID 11044454
- Ohtsuka J et al. (2006) Crystallization and preliminary X-ray analysis of CTP:phosphoethanolamine cytidylyltransferase (ECT) from Saccharomyces cerevisiae. Acta Crystallogr Sect F Struct Biol Cryst Commun. PMID 17012796
- Vance JE (2008) Phosphatidylserine and phosphatidylethanolamine in mammalian cells: two metabolically related aminophospholipids. J Lipid Res. PMID 18204094
- Horibata Y et al. (2007) Identification and characterization of human ethanolaminephosphotransferase1. J Lipid Res. PMID 17132865
- Meyers RE et al. (1998) Phosphatidylinositol 4-kinases. Assays and product analysis. Methods Mol Biol. PMID 10427554
- Chicco AJ et al. (2007) Role of cardiolipin alterations in mitochondrial dysfunction and disease. Am J Physiol Cell Physiol. PMID 16899548
- Sinha Roy S et al. (2008) Breast cancer is associated with an increase in the activity and expression of cholinephosphotransferase in rats. Life Sci. PMID 18854196
- Dircks LK et al. (1997) Mammalian mitochondrial glycerol-3-phosphate acyltransferase. Biochim Biophys Acta. PMID 9370312
- Hosaka K et al. (1977) Diacylglycerol acyltransferase from rat liver microsomes. Separation and acyl-donor specificity. Eur J Biochem. PMID 880944
- Kooijman EE et al. (2009) Biophysics and function of phosphatidic acid: a molecular perspective. Biochim Biophys Acta. PMID 19362164
- Hammond LE et al. (2005) Mitochondrial glycerol-3-phosphate acyltransferase-1 is essential in liver for the metabolism of excess acyl-CoAs. J Biol Chem. PMID 15878874
- Santiago OM et al. (1993) Organization of the phosphoinositide cycle. Assessment of inositol transferase activity in purified plasma membranes. Biochem J. PMID 8382477
- Nikawa J et al. (1982) Yeast mutant defective in synthesis of phosphatidylinositol. Isolation and characterization of a CDPdiacylglycerol--inositol 3-phosphatidyltransferase Km mutant. Eur J Biochem. PMID 6288375
- Ishidate K et al. (1992) CDP-choline: 1,2-diacylglycerol cholinephosphotransferase from rat liver microsomes. II. Photoaffinity labeling by radioactive CDP-choline analogs. Biochim Biophys Acta. PMID 1311951
- Heilmeyer LM Jr et al. (2003) Mammalian phosphatidylinositol 4-kinases. IUBMB Life. PMID 12749687
- Cornell RB (1992) Cholinephosphotransferase from mammalian sources. Methods Enzymol. PMID 1323041
- Schug ZT et al. (2009) Cardiolipin acts as a mitochondrial signalling platform to launch apoptosis. Biochim Biophys Acta. PMID 19450542
- Arthur G et al. (1986) The catabolism of plasmenylcholine in the guinea pig heart. Biochem J. PMID 3753461
- Longmuir KJ et al. (1980) Changes in CTP:phosphatidate cytidylyltransferase activity during rabbit lung development. Biochim Biophys Acta. PMID 6113006
- McGee TP et al. (1994) Functional redundancy of CDP-ethanolamine and CDP-choline pathway enzymes in phospholipid biosynthesis: ethanolamine-dependent effects on steady-state membrane phospholipid composition in Saccharomyces cerevisiae. J Bacteriol. PMID 7961445
- Snyder F (1997) CDP-choline:alkylacetylglycerol cholinephosphotransferase catalyzes the final step in the de novo synthesis of platelet-activating factor. Biochim Biophys Acta. PMID 9370322
- Rooney SA (1984) Lung surfactant. Environ Health Perspect. PMID 6145585
- de Vet EC et al. (2000) Alkyl-dihydroxyacetonephosphate synthase. Presence and role of flavin adenine dinucleotide. J Biol Chem. PMID 10692424
- Sorger D et al. (2003) Triacylglycerol biosynthesis in yeast. Appl Microbiol Biotechnol. PMID 12743757
- Holmsen H et al. (1992) Glycerophospholipid metabolism: back to the future. Thromb Res. PMID 1329260
- Yamashita S et al. (1997) Choline kinase from yeast. Biochim Biophys Acta. PMID 9370317
- Dobrowsky RT et al. (1987) Peroxisomal dihydroxyacetone phosphate acyltransferase. Effect of acetaldehyde on the intact and solubilized activity. J Biol Chem. PMID 3818635
- Mráček T et al. (2013) The function and the role of the mitochondrial glycerol-3-phosphate dehydrogenase in mammalian tissues. Biochim Biophys Acta. PMID 23220394
- Liteplo RG et al. (1980) The stimulation of rat liver microsomal CTP: phosphatidate cytidylyltransferase activity by guanosine triphosphate. Biochim Biophys Acta. PMID 6257301
- Aoki J et al. (2008) Two pathways for lysophosphatidic acid production. Biochim Biophys Acta. PMID 18621144
- Suh BC et al. (2005) Regulation of ion channels by phosphatidylinositol 4,5-bisphosphate. Curr Opin Neurobiol. PMID 15922587
- Paradies G et al. (2010) Oxidative stress, mitochondrial bioenergetics, and cardiolipin in aging. Free Radic Biol Med. PMID 20176101
- Hjelmstad RH et al. (1994) Chimeric enzymes. Structure-function analysis of segments of sn-1,2-diacylglycerol choline- and ethanolaminephosphotransferases. J Biol Chem. PMID 8063717
- Sukumaran S et al. (2009) Functional characterization of the human 1-acylglycerol-3-phosphate-O-acyltransferase isoform 10/glycerol-3-phosphate acyltransferase isoform 3. J Mol Endocrinol. PMID 19318427
- Kent C (1997) CTP:phosphocholine cytidylyltransferase. Biochim Biophys Acta. PMID 9370319
- Axelrod J (1995) Phospholipase A2 and G proteins. Trends Neurosci. PMID 7537411
- Stremmel W et al. (2012) Mucosal protection by phosphatidylcholine. Dig Dis. PMID 23295697
- Kumaran D et al. (2006) Crystal structure of phosphatidylglycerophosphatase (PGPase), a putative membrane-bound lipid phosphatase, reveals a novel binuclear metal binding site and two "proton wires". Proteins. PMID 16838328
- Koltai M et al. (1991) Platelet activating factor (PAF). A review of its effects, antagonists and possible future clinical implications (Part I). Drugs. PMID 1718687
- Hajra AK et al. (1996) Lipid biosynthesis in peroxisomes. Ann N Y Acad Sci. PMID 8993541
- Vance JE et al. (2013) Formation and function of phosphatidylserine and phosphatidylethanolamine in mammalian cells. Biochim Biophys Acta. PMID 22960354
- Gale SE et al. (2006) A regulatory role for 1-acylglycerol-3-phosphate-O-acyltransferase 2 in adipocyte differentiation. J Biol Chem. PMID 16495223
- Snyder F et al. (1996) Biosynthesis of platelet-activating factor and enzyme inhibitors. Adv Exp Med Biol. PMID 9131118
- Ellis JM et al. (2012) Mice deficient in glycerol-3-phosphate acyltransferase-1 have a reduced susceptibility to liver cancer. Toxicol Pathol. PMID 22215515
- Mancini A et al. (1993) Factors affecting the stability of detergent-solubilized cholinephosphotransferase and ethanolaminephosphotransferase. Membr Biochem. PMID 8389973
- Lamers JM et al. (1992) Occurrence and functions of the phosphatidylinositol cycle in the myocardium. Mol Cell Biochem. PMID 1362247
- Nagan N et al. (2001) Plasmalogens: biosynthesis and functions. Prog Lipid Res. PMID 11275267
- Coleman RA (1992) Diacylglycerol acyltransferase and monoacylglycerol acyltransferase from liver and intestine. Methods Enzymol. PMID 1495442
- Jackowski S et al. (2005) CTP: Phosphocholine cytidylyltransferase: paving the way from gene to membrane. J Biol Chem. PMID 15536089